L-826,141
Homo sapiens, Comparative Toxicogenomics Database, MeSH C459562

L-826,141 results in decreased activity of protein:
- PDE3A, PDE3B, PDE4A, PDE4B, PDE4C, PDE4D, PDE7A, PDE8B (PMID 15901792)

L-826,141 results in increased activity of protein:
- CFTR (PMID 15901792)
